A KEGG ortholog group

## Reactions catalysed
- 2,5-Diamino-6-(5-phospho-D-ribosylamino)pyrimidin-4(3H)-one + H2O <=> 5-Amino-6-(5'-phosphoribosylamino)uracil + Ammonia (R03459)

## Pathways
- Riboflavin metabolism (map00740)
- Metabolic pathways (map01100)
- Biosynthesis of secondary metabolites (map01110)
- Biosynthesis of cofactors (map01240)

## Modules
- Riboflavin biosynthesis, plants and bacteria, GTP => riboflavin/FMN/FAD (M00125)

## Functional classification
- Enzymes > 3. Hydrolases > 3.5  Acting on carbon-nitrogen bonds, other than peptide bonds > 3.5.4  In cyclic amidines > 3.5.4.26  this ortholog

Name of this ortholog: diaminohydroxyphosphoribosylaminopyrimidine deaminase
KEGG ortholog K01498
Symbol: ribD1
EC: 3.5.4.26

## Cross-references
- COG: COG0117
- GO: 0008835
